Pyrimidine metabolism (biosynthesis)

Organism: Theileria parva Muguga
Source: Library of Apicomplexan Metabolic Pathways (LAMP)

Enzymes:
- Ribonucleotide di-P reductase; EC Number: 1.17.4.1; Gene id: TP01_0725
- Ribonucleotide di-P reductase; EC Number: 1.17.4.1; Gene id: TP01_1196
- Ribonucleotide di-P reductase; EC Number: 1.17.4.1; Gene id: TP03_0528
- Dihydroorotate dehydrogenase; EC Number: 1.3.5.2; Gene id: TP02_0171
- TRX reductase; EC Number: 1.8.1.9; Gene id: TP03_0110
- Thymidylate synthetase; EC Number: 2.1.1.45; Gene id: TP04_0504
- Aspartate carbamoyltransferase; EC Number: 2.1.3.2; Gene id: TP01_0476
- Orotate phosphoribosyl transferase; EC Number: 2.4.2.10; Gene id: TP01_0073
- Cytidylate kinase; EC Number: 2.7.4.14; Gene id: TP02_0690
- Nucleoside-diphosphate kinase; EC Number: 2.7.4.6; Gene id: TP02_0422
- dTMP kinase; EC Number: 2.7.4.9; Gene id: TP02_0319
- UTP-glucose-1-P uridylyltransferase; EC Number: 2.7.7.9; Gene id: TP01_0489
- Dihydroorotase; EC Number: 3.5.2.3; Gene id: TP04_0882
- Cytidine deaminase/dCTP deaminase; EC Number: 3.5.4.5; 3.5.4.13; Gene id: TP03_0793
- Nucleoside-triphosphate pyrophosphatase; EC Number: 3.6.1.19; Gene id: TP03_0695
- dUTP diphosphatase; EC Number: 3.6.1.23; Gene id: TP01_0381
- Orotidine-5'-phosphate decarboxylase; EC Number: 4.1.1.23; Gene id: TP01_1133
- Carbonic anhydrase; EC Number: 4.2.1.1; Gene id: TP02_0412
- CTP synthase; EC Number: 6.3.4.2; Gene id: TP02_0838
- Carbamoyl-P synthase; EC Number: 6.3.5.5; Gene id: TP03_0048

The apicomplexans Toxoplasma gondii and Plasmodium falciparum can synthesise pyrimidine de novo from aspartate and glutamine. The Cryptosporidium species cannot synthesise pyrimidines de novo and salvages it from host. T. gondii also possess the salvage mechanisms in addition to de novo synthesis, whereas P. falciparum does not possess salvaging ability. The Piroplasma species possess the capability to synthesise pyrimidines de novo and cannot salvage pyrimidines from host. This suggests that they are similar to Plasmodium species when compared to the Coccidia. The presence of five of six enzymes of UMP biosynthesis pathway was shown to be conclusively present in Babesia rodhaini from the measurement of their specific activities [1]. The activities of all the six enzymes had been demonstrated in Babesia bovis and Babesia bigemina by Gero et al. The specific activities of the Babesia enzymes were of the same order of magnitude to the enzymes of the rodent malaria parasite Plasmodium berghei [2].
The genes for these six enzymes of de novo biosynthesis are present in the genomes of both Theileria species and B. bovis. The enzyme CTP synthase is present in all apicomplexans including Piroplasma species and is the only enzyme involved in the conversion of uridine to cytidine nucleotides. In addition to these, the enzyme cytidine/dCTP deaminase, an enzyme involved in deamination of dCTP to dUTP is present in Plasmodium, Toxoplasma and Piroplasma species. Other salvage enzymes present in T. gondii and absent in P. falciparum such as dCMP deaminase, uracil phosphoribosyltransferase (UPRT) and pyrimidine (uridine) phosphorylase are absent in these species.

Sources and fates of metabolites:
- substrate Glutamine, from Host
- product Glutamate, used in Glutamate metabolism
- substrate Aspartate, from Glutamate metabolism
- product UTP/CTP, used in Transcription, Many metabolic pathways
- substrate PRPP, from Pentose phosphate cycle
- product dTTP/dCTP, used in DNA replication
- substrate Methylene-THF, from Recycling of folate
- product DHF, used in Recycling of folate
